Organism: Homo sapiens
Source: HGNC, mainclass

Members (10):
- BSND, CLCN1, CLCN2, CLCN3, CLCN4, CLCN5, CLCN6, CLCN7, CLCNKA, CLCNKB

Category: Chloride voltage-gated channels